Ortholog: cytochrome c-type biogenesis protein
KEGG ortholog K06196
Symbol: ccdA

Functional classification
- KEGG Orthology (KO) > Brite Hierarchies > Protein families: signaling and cellular processes > Transporters
- Transporters > Other transporters > Transmembrane electron carriers

Genes in model organisms
- Bacillus subtilis subsp. subtilis 168: ccdA
- Mycobacterium tuberculosis H37Rv: ccdA
- Synechocystis sp. PCC 6803: dsbD

Cross-references
- COG: COG0785
- TC: 5.A.1.2
